IMP biosynthesis via de novo pathway in Shouchella clausii (strain KSM-K16) (Alkalihalobacillus clausii)

Class: Purine metabolism

Sub-pathway: 5-amino-1-(5-phospho-D-ribosyl)imidazole from N(2)-formyl-N(1)-(5-phospho-D-ribosyl)glycinamide
Step 1 of 2: Phosphoribosylformylglycinamidine synthase subunit PurL, gene purL (ABC1030), UniProt Q5WJ86, EC 6.3.5.3
  N(2)-formyl-N(1)-(5-phospho-beta-D-ribosyl)glycinamide + L-glutamine + ATP + H2O = 2-formamido-N(1)-(5-O-phospho-beta-D-ribosyl)acetamidine + L-glutamate + ADP + phosphate + H(+) [RHEA:17129]
  Location: Cytoplasm
  Function: Part of the phosphoribosylformylglycinamidine synthase complex involved in the purines biosynthetic pathway. Catalyzes the ATP-dependent conversion of formylglycinamide ribonucleotide (FGAR) and glutamine to yield formylglycinamidine ribonucleotide (FGAM) and glutamate. The FGAM synthase complex is composed of three subunits. PurQ produces an ammonia molecule by converting glutamine to glutamate. PurL transfers the ammonia molecule to FGAR to form FGAM in an ATP-dependent manner. PurS interacts with PurQ and PurL and is thought to assist in the transfer of the ammonia molecule from PurQ to PurL.
  Evidence for the pathway: by sequence model
Step 1 of 2: Phosphoribosylformylglycinamidine synthase subunit PurQ, gene purQ (ABC1029), UniProt Q5WJ87, EC 6.3.5.3, 3.5.1.2
  N(2)-formyl-N(1)-(5-phospho-beta-D-ribosyl)glycinamide + L-glutamine + ATP + H2O = 2-formamido-N(1)-(5-O-phospho-beta-D-ribosyl)acetamidine + L-glutamate + ADP + phosphate + H(+) [RHEA:17129]
  L-glutamine + H2O = L-glutamate + NH4(+) [RHEA:15889]
  Location: Cytoplasm
  Function: Part of the phosphoribosylformylglycinamidine synthase complex involved in the purines biosynthetic pathway. Catalyzes the ATP-dependent conversion of formylglycinamide ribonucleotide (FGAR) and glutamine to yield formylglycinamidine ribonucleotide (FGAM) and glutamate. The FGAM synthase complex is composed of three subunits. PurQ produces an ammonia molecule by converting glutamine to glutamate. PurL transfers the ammonia molecule to FGAR to form FGAM in an ATP-dependent manner. PurS interacts with PurQ and PurL and is thought to assist in the transfer of the ammonia molecule from PurQ to PurL.
  Evidence for the pathway: by sequence model
Step 2 of 2: Phosphoribosylformylglycinamidine cyclo-ligase, gene purM (ABC1032), UniProt Q5WJ84, EC 6.3.3.1
  2-formamido-N(1)-(5-O-phospho-beta-D-ribosyl)acetamidine + ATP = 5-amino-1-(5-phospho-beta-D-ribosyl)imidazole + ADP + phosphate + H(+) [RHEA:23032]
  Location: Cytoplasm
  Evidence for the pathway: by sequence model

Sub-pathway: 5-amino-1-(5-phospho-D-ribosyl)imidazole-4-carboxamide from 5-amino-1-(5-phospho-D-ribosyl)imidazole-4-carboxylate
Step 1 of 2: Phosphoribosylaminoimidazole-succinocarboxamide synthase, gene purC (ABC1027), UniProt Q5WJ89, EC 6.3.2.6
  5-amino-1-(5-phospho-D-ribosyl)imidazole-4-carboxylate + L-aspartate + ATP = (2S)-2-[5-amino-1-(5-phospho-beta-D-ribosyl)imidazole-4-carboxamido]succinate + ADP + phosphate + 2 H(+) [RHEA:22628]
  Evidence for the pathway: by sequence model

Sub-pathway: 5-formamido-1-(5-phospho-D-ribosyl)imidazole-4-carboxamide from 5-amino-1-(5-phospho-D-ribosyl)imidazole-4-carboxamide (10-formyl THF route)
Step 1 of 1: Bifunctional purine biosynthesis protein PurH, gene purH (ABC1034), UniProt Q5WJ82, EC 2.1.2.3, 3.5.4.10
  (6R)-10-formyltetrahydrofolate + 5-amino-1-(5-phospho-beta-D-ribosyl)imidazole-4-carboxamide = 5-formamido-1-(5-phospho-D-ribosyl)imidazole-4-carboxamide + (6S)-5,6,7,8-tetrahydrofolate [RHEA:22192]
  IMP + H2O = 5-formamido-1-(5-phospho-D-ribosyl)imidazole-4-carboxamide [RHEA:18445]
  Evidence for the pathway: by sequence model

Sub-pathway: IMP from 5-formamido-1-(5-phospho-D-ribosyl)imidazole-4-carboxamide
Step 1 of 1: Bifunctional purine biosynthesis protein PurH, gene purH (ABC1034), UniProt Q5WJ82, EC 2.1.2.3, 3.5.4.10
  (6R)-10-formyltetrahydrofolate + 5-amino-1-(5-phospho-beta-D-ribosyl)imidazole-4-carboxamide = 5-formamido-1-(5-phospho-D-ribosyl)imidazole-4-carboxamide + (6S)-5,6,7,8-tetrahydrofolate [RHEA:22192]
  IMP + H2O = 5-formamido-1-(5-phospho-D-ribosyl)imidazole-4-carboxamide [RHEA:18445]
  Evidence for the pathway: by sequence model
